ICL1 (SGD:S000000867)
Organism: Saccharomyces cerevisiae S288C
Type: Gene Ontology causal activity model

Annotated activities:
- ICL1 has isocitrate lyase activity [mutant phenotype: PMID 1551398]
- ICL1 acts in glyoxylate cycle [mutant phenotype: PMID 8878673]
Other statements:
- ICL1 (located in cytoplasm) [direct assay: PMID 8870676]